An enzyme

Reaction
  ATP + sulfate = diphosphate + adenylyl sulfate

Reactions in KEGG
  ATP + Selenate <=> Diphosphate + Adenylyl selenate (R04929)
  ATP + Sulfate <=> Diphosphate + Adenylyl sulfate (R00529)

Substrates
  ATP; sulfate

Products
  diphosphate; adenylyl sulfate

Pathways
  Purine metabolism (map00230)
  Monobactam biosynthesis (map00261)
  Selenocompound metabolism (map00450)
  Sulfur metabolism (map00920)
  Metabolic pathways (map01100)
  Biosynthesis of secondary metabolites (map01110)
  Microbial metabolism in diverse environments (map01120)
  Sulfur cycle (map01320)

Name of this enzyme: sulfate adenylyltransferase
EC 2.7.7.4
Class: Transferases > Transferring phosphorus-containing groups > Nucleotidyltransferases
Systematic name: ATP:sulfate adenylyltransferase
Also called: ATP-sulfurylase; adenosine-5'-triphosphate sulfurylase; adenosinetriphosphate sulfurylase; adenylylsulfate pyrophosphorylase; ATP sulfurylase; ATP-sulfurylase; sulfurylase

Comment
  The human phosphoadenosine-phosphosulfate synthase (PAPS) system is a bifunctional enzyme (fusion product of two catalytic activities). In a first step, sulfate adenylyltransferase catalyses the formation of adenosine 5'-phosphosulfate (APS) from ATP and inorganic sulfate. The second step is catalysed by the adenylylsulfate kinase portion of 3'-phosphoadenosine 5'-phosphosulfate (PAPS) synthase, which involves the formation of PAPS from enzyme-bound APS and ATP. In contrast, in bacteria, yeast, fungi and plants, the formation of PAPS is carried out by two individual polypeptides, sulfate adenylyltransferase (EC 2.7.7.4) and adenylyl-sulfate kinase (EC 2.7.1.25).

Orthologs
  3'-phosphoadenosine 5'-phosphosulfate synthase (PAPSS, K13811): human PAPSS2, PAPSS1; Arabidopsis APS2, APS1, APS3, APS4
  sulfate adenylyltransferase subunit 1 (cysN, K00956): E. coli cysN
  sulfate adenylyltransferase (sat, met3, K00958): budding yeast MET3
  bifunctional enzyme CysN/CysC (cysNC, K00955)
  sulfate adenylyltransferase subunit 2 (cysD, K00957): E. coli cysD

History
  EC 2.7.7.4 created 1961, modified 1999

References
  Bandurski RS et al. The mechanism of "active sulfate" formation. J Am Chem Soc 78:6408-6409 (1956)
  Hilz H and Lipmann F. THE ENZYMATIC ACTIVATION OF SULFATE. Proc Natl Acad Sci U S A 41:880-90 (1955) PMID:16589765
  Venkatachalam KV et al. Molecular cloning, expression, and characterization of human bifunctional 3'-phosphoadenosine 5'-phosphosulfate synthase and its functional domains. J Biol Chem 273:19311-20 (1998) PMID:9668121
